MNXR188493: Nicotinamide phosphoribosyltransferase

Reaction: 5-phospho-alpha-D-ribose 1-diphosphate (MNXM1104453) + H(+) (MNXM1) + nicotinamide (MNXM216) = diphosphate (MNXM11) + beta-nicotinamide D-ribonucleotide (MNXM355)
Mass and charge balanced.
Compounds:
- 5-phospho-alpha-D-ribose 1-diphosphate (MNXM1104453; chebi:58017), C5H8O14P3, charge -5, SMILES O=P([O-])([O-])OC[C@H]1O[C@H](OP(=O)([O-])OP(=O)([O-])[O-])[C@H](O)[C@@H]1O
- H(+) (MNXM1; mnx:PROTON), H, charge 1, SMILES [H+]
- nicotinamide (MNXM216; chebi:17154), C6H6N2O, charge 0, SMILES NC(=O)C1=CC=CN=C1
- diphosphate (MNXM11; chebi:33019), HO7P2, charge -3, SMILES [H]OP(=O)([O-])OP(=O)([O-])[O-]
- beta-nicotinamide D-ribonucleotide (MNXM355; chebi:14649), C11H14N2O8P, charge -1, SMILES NC(=O)C1=C[N+]([C@@H]2O[C@H](COP(=O)([O-])[O-])[C@@H](O)[C@H]2O)=CC=C1
EC numbers: 2.4.2.12 (nicotinamide phosphoribosyltransferase)

The same reaction in each source database:
- BiGG NAPT (Nicotinamide phosphoribosyltransferase): Nicotinamide + 5-Phospho-alpha-D-ribose 1-diphosphate = NMN C11H14N2O8P + Diphosphate
- BiGG NMNS (NMN synthetase): NMN C11H14N2O8P + Diphosphate = H+ + Nicotinamide + 5-Phospho-alpha-D-ribose 1-diphosphate
- BiGG NMNSn (NMN synthetase, nuclear): Diphosphate + NMN C11H14N2O8P = H+ + Nicotinamide + 5-Phospho-alpha-D-ribose 1-diphosphate
- KEGG R01271 (nicotinamide-D-ribonucleotide:diphosphate phospho-alpha-D-ribosyltransferase): Nicotinamide D-ribonucleotide + Diphosphate <=> Nicotinamide + 5-Phospho-alpha-D-ribose 1-diphosphate
- MetaCyc 2.4.2.12-RXN: beta-nicotinamide D-ribonucleotide + diphosphate <= nicotinamide + 5-phospho-alpha-D-ribose 1-diphosphate + H+
- Rhea 16149: beta-nicotinamide D-ribonucleotide + diphosphate = 5-phospho-alpha-D-ribose 1-diphosphate + nicotinamide + H(+)
- SABIO-RK 1488: Diphosphate + Nicotinamide nucleotide = 5-Phospho-alpha-D-ribose 1-diphosphate + Nicotinamide
- ModelSEED rxn00941 (nicotinamide-D-ribonucleotide:diphosphate phospho-alpha-D-ribosyltransferase; NMN pyrophosphorylase; NMN synthetase; Nicotinamide-nucleotide:pyrophosphate; R01271; nicotinamide mononucleotide pyrophosphorylase; nicotinamide mononucleotide synthetase; nicotinamide phosphoribosyltransferase; nicotinamide-nucleotide:diphosphate phospho-alpha-D-ribosyltransferase): PPi + Nicotinamide ribonucleotide = PRPP + Nicotinamide
- VMH NMNS: h + Nicotinamide + 5-Phospho-alpha-D-ribose 1-diphosphate => Diphosphate + NMN
